Gene cluster studied by experiment.
Organism: Bacillus sp. N16-5
Genome: KU644713.1, 1-16598
Loci: manDREHKCIJBGFA
Evidence: isothermal calorimetric titration, gene deletion mutant and growth assay, enzyme activity assay
PMID: 26978267+30351049+29360976

Genes in order:

AML27054.1, 1-1020 (-): CAZyme, GH130_2
AML27055.1, 1300-2304 (-): transcription factor, LacI,DBD-SUPERFAMILY + 0036955
AML27056.1, 2366-3541 (-): CAZyme, GH130_1
AML27057.1, 3777-5084 (-): signal transduction protein, SBP_bac_1
AML27058.1, 5855-7060 (-): hypothetical protein
AML27059.1, 8027-9196 (-): CAZyme, GH27
AML27060.1, 9550-10353 (-): transporter, TC 3.A.1.1.28
AML27061.1, 10356-11297 (-): transporter, TC 3.A.1.1.20
AML27062.1, 11364-12308 (-): CAZyme, GH113
AML27063.1, 12330-13544 (-): N-acylglucosamine 2-epimerase
AML27064.1, 13792-14748 (-): CAZyme, CE7
AML27065.1, 15117-16598 (+): CAZyme, GH5_8 + CBM59

The entry described above is galactomannan degradation locus of Bacillus sp. N16-5 (PUL0030).